# RB1 - Phosphate (RB transcriptional corepressor 1, RB1, UniProt F1MD46)

Organism: not recorded
Cofactors: Phosphate

## Regulation
Retinoblastoma-associated protein activates (+) RB1 - Phosphate
G1/S-specific cyclin-D1 activates (+) RB1 - Phosphate